Organism: Mus musculus
Source: CORUM
Purification: coimmunoprecipitation
Reference: PMID 15479644

Subunits (3):
- Chuk (conserved helix-loop-helix ubiquitous kinase): Inhibitor of nuclear factor kappa-B kinase subunit alpha
- Ikbkb (inhibitor of kappaB kinase beta): Inhibitor of nuclear factor kappa-B kinase subunit beta 
- Ikbkg (inhibitor of kappaB kinase gamma): NF-kappa-B essential modulator

Complex: Chuk-Ikbkb-Ikbkg complex
Functions: muscle organ development
